Canonical Wnt signaling pathway
Role of Wnt Signaling in Bone Remodeling and Repair. Paul S. Issack, et al. HSS J. 2008 Feb;4(1):66-70. PMC2504275, F1

The canonical Wnt signaling pathway. Wnt proteins bind to a receptor complex composed of members of the frizzled gene family (Fzd) and low-density lipoprotein (LDL) receptor-related proteins (LRP). Receptor binding inhibits glycogen synthase kinase-3β (GSK-3). In the absence of Wnt signaling, GSK-3 phosphorylates β-catenin and targets it to a degradation pathway mediated by the APC protein (APC). In the presence of Wnt signaling, β-catenin escapes phosphorylation and degradation and accumulates in the cytoplasm. Excess β-catenin enters the nucleus where it associates with the lymphoid enhancing factor (Lef)/T cell factor (Tcf) transcription factors to regulate gene expression. Secreted frizzled-related proteins (Sfrps) contain the ligand binding domain of frizzled but lack the transmembrane region; they can bind the Wnt ligands but cannot transduce the Wnt signal, and thus, effectively block Wnt signaling. Dickkopf (DKK) proteins are secreted factors which also block Wnt signaling by binding to the LRP receptors

Automatic matches of the figure's words to Homo sapiens gene names (unchecked): FZD5, GSK3B, FZD8, GSK3A, FZD2, WNT7A, WNT1, WNT8B, WNT6, WNT4, FZD7, FZD3, FZD4, FZD6, CTNNB1, FZD9, WNT3A, WNT16, FZD1, FZD10, WNT7B, WNT2, WNT8A, WNT5A, WNT11, WNT5B, WNT2B, APC, WNT10A, WNT3, WNT9B, WNT10B, WNT9A
